A drug group

Name of this drug group: Varespladib
KEGG drug group DG01394

Members
D08107  Varespladib (USAN/INN)
D06283  Varespladib sodium (USAN)
D08221  Varespladib methyl (USAN)
